MNXR197684: protoporphyrinogen IX:menaquinone oxidoreductase

Reaction: Protoporphyrin + 3 a menaquinol = protoporphyrinogen IX + 3 a menaquinone
Not balanced or not checked.
Compounds:
- Protoporphyrin (MNXM1364477; seedM:cpd01476), C34H32N4O4, charge -2, SMILES C=CC1=C2/C=C3NC(=C\C4=N/C(=C\C5=N/C(=C\C(=C1C)N2)C(C)=C5CCC(=O)[O-])C(CCC(=O)[O-])=C4C)\C(C=C)=C\3C
- a menaquinol (MNXM736185; metacycM:Menaquinols), C16H17O2*, charge 0, SMILES [*]C/C(C)=C/CC1=C(C)C(O)=C2C=CC=CC2=C1O
- protoporphyrinogen IX (MNXM351; chebi:57307), C34H38N4O4, charge -2, SMILES C=CC1=C2CC3=C(C)C(C=C)=C(CC4=C(C)C(CCC(=O)[O-])=C(CC5=C(CCC(=O)[O-])C(C)=C(CC(=C1C)N2)N5)N4)N3
- a menaquinone (MNXM732747; metacycM:Menaquinones), C16H15O2*, charge 0, SMILES [*]C/C(C)=C/CC1=C(C)C(=O)C2=CC=CC=C2C1=O
EC numbers: 1.3.5.3 (protoporphyrinogen IX dehydrogenase (quinone))

The same reaction in each source database:
- ModelSEED rxn26364 (protoporphyrinogen IX:menaquinone oxidoreductase; HemG; RXN0-6259.c; protoporphyrinogen IX dehydrogenase (menaquinone)): ProtoporphyrinogenIX + 3 Menaquinones = Protoporphyrin + 3 Menaquinols
